Reaction: S-Adenosyl-L-methionine + 2-Hexaprenyl-6-hydroxyphenol <-> S-Adenosyl-L-homocysteine + 2-Hexaprenyl-6-methoxyphenol (SABIO-RK)
KEGG Reaction: R04981